Carbonic anhydrase 14 (gene CA14, UniProt Q9ULX7, HMDBP04945, locus 1q21); also called CA-XIV, Carbonate dehydratase XIV, Carbonic anhydrase XIV

Organism: Homo sapiens
EC: 4.2.1.1
Location: Membrane; Single-pass type I membrane protein (Potential)
General function: Inorganic ion transport and metabolism
Specific function: Reversible hydration of carbon dioxide.
Domains: Carb_anhydrase (PF00194)

Reactions
Hydrogen carbonate = CO(2)+ Water = CO(2) (experimental data)
reaction R00132 (experimental data)

Associated metabolites
Acetazolamide (PMID 10592235); Zonisamide (PMID 19703035, 18537527, 18782051, 17762320, 17582922); Hydrogen carbonate; Water; Carbon dioxide

Gene Ontology
Biological process: small molecule metabolic process; bicarbonate transport
Cellular component: plasma membrane; integral to membrane
Molecular function: carbonate dehydratase activity; metal ion binding

References
PMID 14702039, PMID 15489334, PMID 16710414, PMID 12975309, PMID 16807956, PMID 16686544, PMID 17127057, PMID 19186056, PMID 19206230, PMID 18618712, PMID 17314045, PMID 17705204, PMID 10512682